11beta,17beta-Dihydroxy-17-methyl-5alpha-androstan-3-one
KEGG compound C15349
Also called: 4,5alpha-Dihydro-11beta-hydroxy-17-methyltestosterone

[Properties]
Formula: C20H32O3
Exact mass: 320.2351
Mol weight: 320.4663

[Cross-references]
PubChem: 17396346
ChEBI: 79851
NIKKAJI: J2.793.904J
